Regulated entity: MARCO
Type: protein
Organism: Homo sapiens
Identifier: Q9UEW3
Protein name: Macrophage receptor MARCO

Curated causal relations that act on it:
1. HOOK3 (Protein Hook homolog 3) down-regulates MARCO by binding.
  Evidence (PMID 17237231; Homo sapiens, macrophage): We have identified a microtubule-binding protein, hook3, as a novel interacting partner of sr-a. / by transfecting small interfering rna targeting hook3, total and surface expression, receptor-mediated ligand uptake and protein stability of sr-a were significantly promoted, whereas the protein synthesis and maturation were not altered. We propose for the first time that hook3 may participate in the turnover of the endocytosed scavenger receptor